Lipoprotein biosynthesis (signal peptide cleavage) in Escherichia coli O45:K1 (strain S88 / ExPEC)

Class: Protein modification

Member: Lipoprotein signal peptidase, gene lspA (ECS88_0026), UniProt B7MAE7, EC 3.4.23.36
  Release of signal peptides from bacterial membrane prolipoproteins. Hydrolyzes -Xaa-Yaa-Zaa-|-(S,diacylglyceryl)Cys-, in which Xaa is hydrophobic (preferably Leu), and Yaa (Ala or Ser) and Zaa (Gly or Ala) have small, neutral side chains.
  Location: Cell inner membrane; Multi-pass membrane protein
  Function: This protein specifically catalyzes the removal of signal peptides from prolipoproteins.
  Evidence for the pathway: by sequence model
